Reaction: H2O + Palatinose <-> alpha-D-Glucose + D-Fructose (SABIO-RK)
MetaNetX Reaction: MNXR130717

Bacillus sp.: alpha-glucosidase (EC 3.2.1.20).
  H2O + Palatinose => alpha-D-Glucose + D-Fructose; recombinant; pH 6, 55 °C; Vmax 0.0002317 mol s^-1 g^-1, Km(Palatinose) 0.0041 M
Erwinia rhapontici: alpha-glucosidase (EC 3.2.1.20), palH (Q9AI65). Source: Evolution and biochemistry of family 4 glycosidases: implications for assigning enzyme function in sequence annotations (PMID 19625389).
  Palatinose + H2O => D-Fructose + alpha-D-Glucose; cofactor 1,4-Dithiothreitol, Mn2+, NAD+; rate law Michaelis-Menten; recombinant; pH 7.5, 25 °C; concentration(1,4-Dithiothreitol) 0.005 M, concentration(Mn2+) 0.001 M, concentration(Palatinose) 0 to 0.02 M, concentration(unknown compound) 0.046 mg/ml, Km(Palatinose) 0.00252 ± 0.00012 M, concentration(NAD+) 0.001 M, kcat 0.5833 s^-1, Vmax 1.167e-05 ± 1.667e-07 mol s^-1 g^-1